Organism: Ectopseudomonas mendocina (strain ymp) (Pseudomonas mendocina)

Sub-pathway: NH(3) and pyruvate from D-alanine
Step 1 of 1: D-amino acid dehydrogenase, gene dadA (Pmen_0245), UniProt A4XNV3, EC 1.4.99.-
  a D-alpha-amino acid + A + H2O = a 2-oxocarboxylate + AH2 + NH4(+) [RHEA:18125]
  Cofactors: FAD
  Function: Oxidative deamination of D-amino acids.

Pathway: D-alanine degradation (amino-acid degradation) in Ectopseudomonas mendocina (strain ymp) (Pseudomonas mendocina).
